N-(2-(4-bromocinnamylamino)ethyl)-5-isoquinolinesulfonamide (part 2 of 2)
Rattus norvegicus, Comparative Toxicogenomics Database, MeSH C063509

- N-(2-(4-bromocinnamylamino)ethyl)-5-isoquinolinesulfonamide inhibits the reaction [Testosterone results in increased expression of MYH4 mRNA] (PMID 21374593)
- N-(2-(4-bromocinnamylamino)ethyl)-5-isoquinolinesulfonamide inhibits the reaction [Testosterone results in increased expression of MYH4 protein] (PMID 21374593)
- N-(2-(4-bromocinnamylamino)ethyl)-5-isoquinolinesulfonamide promotes the reaction [Phenylephrine results in increased expression of MYH7 mRNA] (PMID 18851973)
- N-(2-(4-bromocinnamylamino)ethyl)-5-isoquinolinesulfonamide inhibits the reaction [Testosterone results in increased expression of MYOG mRNA] (PMID 21374593)
- N-(2-(4-bromocinnamylamino)ethyl)-5-isoquinolinesulfonamide inhibits the reaction [Testosterone results in increased expression of MYOG protein] (PMID 21374593)
- N-(2-(4-bromocinnamylamino)ethyl)-5-isoquinolinesulfonamide inhibits the reaction [T-2 Toxin results in increased expression of NFE2L2 protein] (PMID 29870751)
- N-(2-(4-bromocinnamylamino)ethyl)-5-isoquinolinesulfonamide inhibits the reaction [Mevinphos results in increased expression of NOS1 protein] (PMID 17438462)
- N-(2-(4-bromocinnamylamino)ethyl)-5-isoquinolinesulfonamide promotes the reaction [Phenylephrine results in increased expression of NPPA mRNA] (PMID 18851973)
- N-(2-(4-bromocinnamylamino)ethyl)-5-isoquinolinesulfonamide inhibits the reaction [Chenodeoxycholic Acid inhibits the reaction [Ethinyl Estradiol results in decreased expression of NR1H4 mRNA]] (PMID 27743861)
- N-(2-(4-bromocinnamylamino)ethyl)-5-isoquinolinesulfonamide inhibits the reaction [Ursodeoxycholic Acid inhibits the reaction [Ethinyl Estradiol results in decreased expression of NR1H4 mRNA]] (PMID 27743861)
- N-(2-(4-bromocinnamylamino)ethyl)-5-isoquinolinesulfonamide inhibits the reaction [Dimaprit results in increased expression of NTF3 protein] (PMID 21276809)
- N-(2-(4-bromocinnamylamino)ethyl)-5-isoquinolinesulfonamide inhibits the reaction [Histamine results in increased expression of NTF3 protein] (PMID 21276809)
- N-(2-(4-bromocinnamylamino)ethyl)-5-isoquinolinesulfonamide inhibits the reaction [Neurotransmitter Agents results in increased expression of NTF3 protein] (PMID 19854260)
- N-(2-(4-bromocinnamylamino)ethyl)-5-isoquinolinesulfonamide inhibits the reaction [T-2 Toxin results in increased expression of PINK1 protein] (PMID 29870751)
- N-(2-(4-bromocinnamylamino)ethyl)-5-isoquinolinesulfonamide inhibits the reaction [Isoproterenol results in increased phosphorylation of PRKAA1 protein] (PMID 19167487)
- N-(2-(4-bromocinnamylamino)ethyl)-5-isoquinolinesulfonamide inhibits the reaction [Atorvastatin results in increased phosphorylation of and results in increased activity of PRKACA protein] (PMID 19053045)
- N-(2-(4-bromocinnamylamino)ethyl)-5-isoquinolinesulfonamide inhibits the reaction [oxyphylla A results in increased expression of PSMB8 protein] (PMID 32489702)
- N-(2-(4-bromocinnamylamino)ethyl)-5-isoquinolinesulfonamide inhibits the reaction [oxyphylla A results in increased phosphorylation of RPS6KB1 protein] (PMID 32489702)
- N-(2-(4-bromocinnamylamino)ethyl)-5-isoquinolinesulfonamide inhibits the reaction [Ammonia results in increased secretion of S100B protein] (PMID 23284918)
- N-(2-(4-bromocinnamylamino)ethyl)-5-isoquinolinesulfonamide inhibits the reaction [2,2',4,4'-tetrabromodiphenyl ether results in increased expression of SCARB1 mRNA] (PMID 33581290)
- N-(2-(4-bromocinnamylamino)ethyl)-5-isoquinolinesulfonamide inhibits the reaction [Ursodeoxycholic Acid analog results in increased activity of SCT] (PMID 22194894)
- N-(2-(4-bromocinnamylamino)ethyl)-5-isoquinolinesulfonamide inhibits the reaction [Chenodeoxycholic Acid inhibits the reaction [Ethinyl Estradiol results in decreased expression of SLC10A1 mRNA]] (PMID 27743861)
- N-(2-(4-bromocinnamylamino)ethyl)-5-isoquinolinesulfonamide inhibits the reaction [Ursodeoxycholic Acid inhibits the reaction [Ethinyl Estradiol results in decreased expression of SLC10A1 mRNA]] (PMID 27743861)
- N-(2-(4-bromocinnamylamino)ethyl)-5-isoquinolinesulfonamide inhibits the reaction [Raloxifene Hydrochloride results in increased expression of SLC1A2 mRNA] (PMID 24782323)
- N-(2-(4-bromocinnamylamino)ethyl)-5-isoquinolinesulfonamide inhibits the reaction [Raloxifene Hydrochloride results in increased expression of SLC1A2 protein] (PMID 24782323)
- N-(2-(4-bromocinnamylamino)ethyl)-5-isoquinolinesulfonamide inhibits the reaction [[Oxygen co-treated with Glucose deficiency co-treated with 2-(4-methoxyphenyl)ethyl-2-acetamido-2-deoxyglucopyranoside] results in increased expression of SLC2A3 protein] (PMID 24726522)
- N-(2-(4-bromocinnamylamino)ethyl)-5-isoquinolinesulfonamide inhibits the reaction [8-((4-chlorophenyl)thio)cyclic-3',5'-AMP affects the splicing of SNAP25 exon] (PMID 22684629)
- N-(2-(4-bromocinnamylamino)ethyl)-5-isoquinolinesulfonamide inhibits the reaction [Colforsin affects the splicing of SNAP25 exon] (PMID 22684629)
- N-(2-(4-bromocinnamylamino)ethyl)-5-isoquinolinesulfonamide promotes the reaction [Acetaminophen results in decreased expression of and results in decreased activity of SOD1 protein] (PMID 24910983)
- N-(2-(4-bromocinnamylamino)ethyl)-5-isoquinolinesulfonamide inhibits the reaction [8-Bromo Cyclic Adenosine Monophosphate inhibits the reaction [Glucose results in increased secretion of SPP1 protein]] (PMID 20453393)
- N-(2-(4-bromocinnamylamino)ethyl)-5-isoquinolinesulfonamide inhibits the reaction [8-bromocyclic GMP inhibits the reaction [Glucose results in increased secretion of SPP1 protein]] (PMID 20453393)
- N-(2-(4-bromocinnamylamino)ethyl)-5-isoquinolinesulfonamide inhibits the reaction [Dipyridamole inhibits the reaction [Glucose results in increased secretion of SPP1 protein]] (PMID 20453393)
- N-(2-(4-bromocinnamylamino)ethyl)-5-isoquinolinesulfonamide inhibits the reaction [2,2',4,4'-tetrabromodiphenyl ether results in increased expression of STAR mRNA] (PMID 33581290)
- [N-(2-(4-bromocinnamylamino)ethyl)-5-isoquinolinesulfonamide co-treated with exoenzyme C3, Clostridium botulinum] inhibits the reaction [imidacloprid results in increased expression of TH mRNA] (PMID 29246838)
- [N-(2-(4-bromocinnamylamino)ethyl)-5-isoquinolinesulfonamide co-treated with exoenzyme C3, Clostridium botulinum] inhibits the reaction [Nicotine results in increased expression of TH mRNA] (PMID 29246838)
- N-(2-(4-bromocinnamylamino)ethyl)-5-isoquinolinesulfonamide inhibits the reaction [Colforsin results in increased expression of TH mRNA] (PMID 18992715)
- N-(2-(4-bromocinnamylamino)ethyl)-5-isoquinolinesulfonamide inhibits the reaction [HU 211 results in decreased expression of TH mRNA] (PMID 18992715)
- N-(2-(4-bromocinnamylamino)ethyl)-5-isoquinolinesulfonamide inhibits the reaction [imidacloprid results in increased expression of TH mRNA] (PMID 29246838)
- N-(2-(4-bromocinnamylamino)ethyl)-5-isoquinolinesulfonamide inhibits the reaction [Nicotine results in increased expression of TH mRNA] (PMID 29246838)
- N-(2-(4-bromocinnamylamino)ethyl)-5-isoquinolinesulfonamide inhibits the reaction [Ammonia results in increased secretion of TNF protein] (PMID 23284918)
- N-(2-(4-bromocinnamylamino)ethyl)-5-isoquinolinesulfonamide inhibits the reaction [Sertraline results in increased expression of TPH2 mRNA] (PMID 11901216)
- N-(2-(4-bromocinnamylamino)ethyl)-5-isoquinolinesulfonamide inhibits the reaction [[Melitten results in increased activity of TRPV1 protein] which results in increased transport of Calcium] (PMID 21453681)
- N-(2-(4-bromocinnamylamino)ethyl)-5-isoquinolinesulfonamide inhibits the reaction [Dipyridamole inhibits the reaction [Glucose results in decreased expression of TXN1 protein]] (PMID 20453393)
- N-(2-(4-bromocinnamylamino)ethyl)-5-isoquinolinesulfonamide inhibits the reaction [Bucladesine results in increased expression of UCP1 mRNA] (PMID 12414803)

Effects on cell and tissue processes:
- N-(2-(4-bromocinnamylamino)ethyl)-5-isoquinolinesulfonamide results in decreased activation of protein kinase A activity, in Heart (PMID 27495954)
- N-(2-(4-bromocinnamylamino)ethyl)-5-isoquinolinesulfonamide inhibits the reaction [2-(4-methoxyphenyl)ethyl-2-acetamido-2-deoxyglucopyranoside inhibits the reaction [[Oxygen co-treated with Glucose deficiency] results in increased apoptotic process]], in Hippocampus, Neurons, Cells, Cultured (PMID 24726522)
- N-(2-(4-bromocinnamylamino)ethyl)-5-isoquinolinesulfonamide inhibits the reaction [ADM results in increased apoptotic process], in Mesangial Cells, Cells, Cultured (PMID 10374718)
- N-(2-(4-bromocinnamylamino)ethyl)-5-isoquinolinesulfonamide inhibits the reaction [Cilomilast inhibits the reaction [Nitroprusside results in increased apoptotic process]], in Embryo, Mammalian, Heart, Cell Line (PMID 18276108)
- N-(2-(4-bromocinnamylamino)ethyl)-5-isoquinolinesulfonamide inhibits the reaction [Morphine results in increased apoptotic process], in Posterior Horn Cells (PMID 16102899)
- N-(2-(4-bromocinnamylamino)ethyl)-5-isoquinolinesulfonamide inhibits the reaction [N(6)-benzoyl-cyclic AMP inhibits the reaction [Nitroprusside results in increased apoptotic process]], in Embryo, Mammalian, Heart, Cell Line (PMID 18276108)
- N-(2-(4-bromocinnamylamino)ethyl)-5-isoquinolinesulfonamide inhibits the reaction [Norepinephrine results in increased apoptotic process], in Heart Ventricles, Myocytes, Cardiac, Cells, Cultured (PMID 9751683)
- N-(2-(4-bromocinnamylamino)ethyl)-5-isoquinolinesulfonamide inhibits the reaction [Norepinephrine results in increased apoptotic process], in Myocytes, Cardiac, Cells, Cultured (PMID 20650306)
- N-(2-(4-bromocinnamylamino)ethyl)-5-isoquinolinesulfonamide inhibits the reaction [Roflumilast inhibits the reaction [Nitroprusside results in increased apoptotic process]], in Embryo, Mammalian, Heart, Cell Line (PMID 18276108)
- N-(2-(4-bromocinnamylamino)ethyl)-5-isoquinolinesulfonamide inhibits the reaction [Roflumilast inhibits the reaction [Nitroprusside results in increased apoptotic process]], in Myocytes, Cardiac, Cell Line (PMID 18276108)
- N-(2-(4-bromocinnamylamino)ethyl)-5-isoquinolinesulfonamide inhibits the reaction [Rolipram inhibits the reaction [Nitroprusside results in increased apoptotic process]], in Embryo, Mammalian, Heart, Cell Line (PMID 18276108)
- N-(2-(4-bromocinnamylamino)ethyl)-5-isoquinolinesulfonamide inhibits the reaction [Rolipram inhibits the reaction [Nitroprusside results in increased apoptotic process]], in Myocytes, Cardiac, Cell Line (PMID 18276108)
- N-(2-(4-bromocinnamylamino)ethyl)-5-isoquinolinesulfonamide promotes the reaction [Okadaic Acid results in increased apoptotic process], in Myocytes, Cardiac, Cells, Cultured (PMID 11099166)
- N-(2-(4-bromocinnamylamino)ethyl)-5-isoquinolinesulfonamide inhibits the reaction [2-(4-methoxyphenyl)ethyl-2-acetamido-2-deoxyglucopyranoside inhibits the reaction [[Oxygen co-treated with Glucose deficiency] results in decreased cell population proliferation]], in Hippocampus, Neurons, Cells, Cultured (PMID 24726522)
- N-(2-(4-bromocinnamylamino)ethyl)-5-isoquinolinesulfonamide inhibits the reaction [ADM results in decreased cell population proliferation], in Mesangial Cells, Cells, Cultured (PMID 10374718)
- N-(2-(4-bromocinnamylamino)ethyl)-5-isoquinolinesulfonamide inhibits the reaction [Isoproterenol inhibits the reaction [AGT protein results in increased cell population proliferation]], in Aorta, Muscle, Smooth, Vascular, Cells, Cultured (PMID 19483313)
- N-(2-(4-bromocinnamylamino)ethyl)-5-isoquinolinesulfonamide inhibits the reaction [oxyphylla A inhibits the reaction [Oxidopamine results in decreased cellular metabolic process]], in PC12 Cells (PMID 39233265)
- N-(2-(4-bromocinnamylamino)ethyl)-5-isoquinolinesulfonamide inhibits the reaction [Morphine results in increased chemical synaptic transmission], in Raphe Nuclei, Neurons (PMID 15813995)
- N-(2-(4-bromocinnamylamino)ethyl)-5-isoquinolinesulfonamide inhibits the reaction [[Oxygen co-treated with Glucose deficiency co-treated with 2-(4-methoxyphenyl)ethyl-2-acetamido-2-deoxyglucopyranoside] results in increased glucose import], in Hippocampus, Neurons, Cells, Cultured (PMID 24726522)
- N-(2-(4-bromocinnamylamino)ethyl)-5-isoquinolinesulfonamide inhibits the reaction [[4-Aminopyridine co-treated with Calcium Chloride] results in increased glutamate secretion], in Cerebral Cortex, Synaptosomes (PMID 33621091)
- N-(2-(4-bromocinnamylamino)ethyl)-5-isoquinolinesulfonamide inhibits the reaction [lappaconitine inhibits the reaction [4-Aminopyridine results in increased glutamate secretion]], in Cerebral Cortex, Synaptosomes (PMID 35643327)
- typhaneoside promotes the reaction [N-(2-(4-bromocinnamylamino)ethyl)-5-isoquinolinesulfonamide inhibits the reaction [[4-Aminopyridine co-treated with Calcium Chloride] results in increased glutamate secretion]], in Cerebral Cortex, Synaptosomes (PMID 33621091)
- N-(2-(4-bromocinnamylamino)ethyl)-5-isoquinolinesulfonamide promotes the reaction [Acetaminophen results in decreased glutathione biosynthetic process], in Liver (PMID 24910983)
- N-(2-(4-bromocinnamylamino)ethyl)-5-isoquinolinesulfonamide inhibits the reaction [oxyphylla A inhibits the reaction [Oxidopamine results in decreased mitochondrial DNA replication]], in PC12 Cells (PMID 39233265)
- N-(2-(4-bromocinnamylamino)ethyl)-5-isoquinolinesulfonamide promotes the reaction [Acetaminophen results in increased nitric oxide biosynthetic process], in Liver (PMID 24910983)
- N-(2-(4-bromocinnamylamino)ethyl)-5-isoquinolinesulfonamide inhibits the reaction [bisphenol A results in increased positive regulation of calcium ion import across plasma membrane], in Testis (PMID 29476780)
- N-(2-(4-bromocinnamylamino)ethyl)-5-isoquinolinesulfonamide results in decreased positive regulation of cardiac muscle contraction, in Heart (PMID 27495954)
- [N-(2-(4-bromocinnamylamino)ethyl)-5-isoquinolinesulfonamide results in decreased positive regulation of cardiac muscle contraction] which results in decreased susceptibility to Propofol, in Heart (PMID 27495954)
- N-(2-(4-bromocinnamylamino)ethyl)-5-isoquinolinesulfonamide inhibits the reaction [Colforsin results in increased positive regulation of CREB transcription factor activity], in PC12 Cells (PMID 17680988)
- N-(2-(4-bromocinnamylamino)ethyl)-5-isoquinolinesulfonamide inhibits the reaction [Epinephrine results in increased positive regulation of CREB transcription factor activity], in PC12 Cells (PMID 17680988)
- cycloheterophyllin promotes the reaction [N-(2-(4-bromocinnamylamino)ethyl)-5-isoquinolinesulfonamide inhibits the reaction [4-Aminopyridine results in increased positive regulation of glutamate secretion, neurotransmission]], in Hippocampus, Synaptosomes (PMID 31264847)
- N-(2-(4-bromocinnamylamino)ethyl)-5-isoquinolinesulfonamide inhibits the reaction [4-Aminopyridine results in increased positive regulation of glutamate secretion, neurotransmission], in Hippocampus, Synaptosomes (PMID 31264847)
- N-(2-(4-bromocinnamylamino)ethyl)-5-isoquinolinesulfonamide inhibits the reaction [Ammonia affects positive regulation of interleukin-1 beta production], in Astrocytes, Cell Line (PMID 23284918)
- N-(2-(4-bromocinnamylamino)ethyl)-5-isoquinolinesulfonamide inhibits the reaction [Ammonia affects positive regulation of interleukin-6 production], in Astrocytes, Cell Line (PMID 23284918)
- N-(2-(4-bromocinnamylamino)ethyl)-5-isoquinolinesulfonamide inhibits the reaction [Ammonia affects positive regulation of tumor necrosis factor production], in Astrocytes, Cell Line (PMID 23284918)
- N-(2-(4-bromocinnamylamino)ethyl)-5-isoquinolinesulfonamide inhibits the reaction [5-nitro-2-(3-phenylpropylamino)benzoic acid results in increased positive regulation of voltage-gated potassium channel activity involved in ventricular cardiac muscle cell action potential repolarization], in Heart Ventricles, Myocytes, Cardiac, Cells, Cultured (PMID 17303647)
- N-(2-(4-bromocinnamylamino)ethyl)-5-isoquinolinesulfonamide inhibits the reaction [Niflumic Acid results in increased positive regulation of voltage-gated potassium channel activity involved in ventricular cardiac muscle cell action potential repolarization], in Heart Ventricles, Myocytes, Cardiac, Cells, Cultured (PMID 17303647)
- N-(2-(4-bromocinnamylamino)ethyl)-5-isoquinolinesulfonamide inhibits the reaction [oxyphylla A results in increased protein catabolic process], in PC12 Cells (PMID 32489702)
- N-(2-(4-bromocinnamylamino)ethyl)-5-isoquinolinesulfonamide results in decreased protein kinase A signaling, in Myocytes, Cardiac, Cells, Cultured (PMID 25136830)
- [N-(2-(4-bromocinnamylamino)ethyl)-5-isoquinolinesulfonamide results in decreased protein kinase A signaling] inhibits the reaction [EDN1 protein results in increased expression of ATF3 mRNA], in Myocytes, Cardiac, Cells, Cultured (PMID 25136830)
- [N-(2-(4-bromocinnamylamino)ethyl)-5-isoquinolinesulfonamide results in decreased protein kinase A signaling] inhibits the reaction [EDN1 protein results in increased expression of ATF3 protein], in Myocytes, Cardiac, Cells, Cultured (PMID 25136830)
- [N-(2-(4-bromocinnamylamino)ethyl)-5-isoquinolinesulfonamide results in decreased protein kinase A signaling] inhibits the reaction [EDN1 protein results in increased expression of NPPB mRNA], in Myocytes, Cardiac, Cells, Cultured (PMID 25136830)
- N-(2-(4-bromocinnamylamino)ethyl)-5-isoquinolinesulfonamide inhibits the reaction [[2,2',4,4'-tetrabromodiphenyl ether affects testosterone secretion] which results in increased secretion of Testosterone], in Leydig Cells, Cells, Cultured (PMID 33581290)
- N-(2-(4-bromocinnamylamino)ethyl)-5-isoquinolinesulfonamide inhibits the reaction [rutecarpine results in increased transepithelial chloride transport], in Colon, Intestinal Mucosa (PMID 18187619)
- N-(2-(4-bromocinnamylamino)ethyl)-5-isoquinolinesulfonamide inhibits the reaction [KMUP 1 inhibits the reaction [Glucose results in increased voltage-gated potassium channel activity]], in Pancreas, Insulin-Secreting Cells, Cells, Cultured (PMID 29183753)
